EC 3.2.1.B37: N-acetylmuramoyl-glycoprotein endo-beta-N-acetylglucosaminidase (BRENDA)
Reaction: 4-O-N-acetyl-beta-D-glucosaminyl-N-acetylmuramoyl-[glycoprotein] + H2O = N-acetylmuramoyl-[glycoprotein] + N-acetyl-D-glucosamine
Class: Hydrolases > Glycosylases > Glycosidases, i.e. enzymes that hydrolyse O- and S-glycosyl compounds
Synonyms: ACD, Autolysin, N-acetylglucosaminidase

Protein in Clostridioides difficile: acd (Q5S4P9) [Dhalluin 2005]
Substrates and products in Clostridioides difficile: Bacillus subtilis 168 HR cell wall + H2O -> soluble muropeptides (enzyme hydrolyses peptidoglycan bonds between N-acetylglucosamine and N-acetylmuramic acid. Enzyme does not possess muraminidase activity) [Dhalluin 2005]
Function in Clostridioides difficile: physiological function (enzyme is a cell-wall hydrolase with lytic activity on the peptidoglycan of several Gram-positive bacteria, including Clostridium difficile. Enzyme hydrolyses peptidoglycan bonds between N-acetylglucosamine and N-acetylmuramic acid) [Dhalluin 2005]
Expression in Clostridioides difficile: up-regulated (transcription of the Acd gene increases during vegetative cellular growth) [Dhalluin 2005]
Post-translational modification in Clostridioides difficile: proteolytic modification (first 22 N-terminal residues of the protein encode a putative signal sequence or an N-terminal signal anchor sequence) [Dhalluin 2005]
Subunits in Clostridioides difficile: x * 65852, calculated, x * 64000, SDS-PAGE [Dhalluin 2005]; deduced amino acid sequence of Acd shows a modular structure with an N-terminal domain exhibiting repeated sequences and a C-terminal catalytic domain [Dhalluin 2005]
Molecular weight in Clostridioides difficile: 64000 Da (x * 65852, calculated, x * 64000, SDS-PAGE) [Dhalluin 2005]; 65852 Da (x * 65852, calculated, x * 64000, SDS-PAGE) [Dhalluin 2005]
pI in Clostridioides difficile: 9.5 (calculated) [Dhalluin 2005]
Cloning in Clostridioides difficile: expression in Escherichia coli [Dhalluin 2005]
Names used in Clostridioides difficile: ACD [Dhalluin 2005]; Autolysin [Dhalluin 2005]; N-acetylglucosaminidase [Dhalluin 2005]

References:
[Dhalluin 2005] Dhalluin, A.; Bourgeois, I.; Pestel-Caron, M.; Camiade, E.; Raux, G.; Courtin, P.; Chapot-Chartier, M.P.; Pons, J.L. Acd, a peptidoglycan hydrolase of Clostridium difficile with N-acetylglucosaminidase activity (2005), Microbiology, 151, 2343-2351.